3-oxoadipate enol-lactonase
KEGG ortholog K01055
Symbol: pcaD
EC: 3.1.1.24

[Reactions catalysed]
  2-Oxo-2,3-dihydrofuran-5-acetate + H2O <=> 3-Oxoadipate (R02991)

[Pathways]
  Benzoate degradation (map00362)
  Metabolic pathways (map01100)
  Microbial metabolism in diverse environments (map01120)
  Degradation of aromatic compounds (map01220)

[Modules]
  Catechol ortho-cleavage, catechol => 3-oxoadipate (M00568)

[Functional classification]
  Enzymes > 3. Hydrolases > 3.1  Acting on ester bonds > 3.1.1  Carboxylic-ester hydrolases > 3.1.1.24  3-oxoadipate enol-lactonase

[Genes in model organisms]
  Pseudomonas aeruginosa PAO1: pcaD, PA0480, PA3226

[Cross-references]
  COG: COG0596
  GO: 0047570

[References]
  Kowalchuk GA et al. Contrasting patterns of evolutionary divergence within the Acinetobacter calcoaceticus pca operon. Gene 146:23-30 (1994) PMID:8063101
